VER-246608
Homo sapiens, Comparative Toxicogenomics Database, MeSH C000602510

VER-246608 results in decreased activity of protein:
- PDK1, PDK3, PDK4 (PMID 25404640)

VER-246608 results in decreased phosphorylation of protein:
- PDHA1 (PMID 25404640)

Interactions in context:
- VER-246608 binds to and results in decreased activity of PDK2 protein (PMID 25404640)
